KIP3 (SGD:S000003184)
GO-CAM causal activity model. Organism: Saccharomyces cerevisiae S288C.

Annotated activities:
- KIP3 acts in mitotic spindle assembly [PMID 23851487]
- KIP3 acts in mitotic spindle disassembly [PMID 9813090]
- KIP3 acts in regulation of mitotic spindle elongation [PMID 24616221]
- KIP3 acts in mitotic spindle disassembly (happens during mitotic anaphase) [PMID 23851487]
- KIP3 acts causally upstream of or within microtubule plus-end directed mitotic chromosome migration (part of mitotic metaphase chromosome alignment) [PMID 35791811]
- KIP3 acts causally upstream of or within mitotic chromosome movement towards spindle pole [PMID 16533946]
- KIP3 acts in negative regulation of microtubule polymerization [PMID 24616221]
- KIP3 acts in mitotic spindle organization [PMID 10525539]
- KIP3 acts in nuclear migration along microtubule [PMID 9693366]
- KIP3 acts in plus-end specific microtubule depolymerization [PMID 16906148]
- KIP3 acts in establishment of mitotic spindle orientation [PMID 9281582]
- KIP3 acts in meiotic sister chromatid segregation [PMID 31964755]
- KIP3 has plus-end-directed microtubule motor activity [PMID 16906145]
- KIP3 has tubulin-dependent ATPase activity [PMID 16906148]
Other statements:
- KIP3 (active in kinetochore) [PMID 16533946]
- KIP3 (active in mitotic spindle midzone) [PMID 16533946]
- KIP3 (active in spindle microtubule) [PMID 16533946]
- KIP3 (located in cytoplasmic microtubule) [PMID 9693366]
- KIP3 (located in nuclear microtubule) [PMID 9693366]
- KIP3 (part of kinesin complex) [PMID 9153752]